Type: protein
Organism: Homo sapiens

Curated causal relations that act on it:
Ub:E2 (complex: E2 conjugating enzyme, Ubiquitin) up-regulates the activity of [this protein] by ubiquitination.
  Evidence (PMID 34199813; Homo sapiens): The ubiquitination process is mediated sequentially by three classes of enzymes consisting of a Ub-activating enzyme E1, a Ub-conjugating enzyme E2, and a Ub ligase E3. Ub is first activated by E1 in an adenosine 5′-triphosphate (ATP)-dependent manner t

Regulated entity: SH3RF3
Identifier: Q8TEJ3
Protein name: E3 ubiquitin-protein ligase SH3RF3